MNXR179075: TRANS-RXNBWI-115630.ce.maizeexp.C1_C1

Reaction: UDP-N-acetyl-alpha-D-muramoyl-L-alanyl-gamma-D-glutamyl-meso-2,6-diaminopimeloyl-D-alanyl-D-alanine [side 1] = UDP-N-acetyl-alpha-D-muramoyl-L-alanyl-gamma-D-glutamyl-meso-2,6-diaminopimeloyl-D-alanyl-D-alanine [side 2]
Mass and charge balanced. Transport between compartments.

The same reaction in each source database:
- ModelSEED rxn29893 (TRANS-RXNBWI-115630.ce.maizeexp.C1_C1): UDP-N-acetylmuramoyl-L-Ala-D-gamma-Glu-6-carboxy-L-Lys-(D-Ala)2 [outside] = UDP-N-acetylmuramoyl-L-Ala-D-gamma-Glu-6-carboxy-L-Lys-(D-Ala)2 [inside]
- ModelSEED rxn38764 (TRANS-RXNBWI-115630.cg.maizeexp.C1_C1): UDP-N-acetylmuramoyl-L-Ala-D-gamma-Glu-6-carboxy-L-Lys-(D-Ala)2 [inside] = UDP-N-acetylmuramoyl-L-Ala-D-gamma-Glu-6-carboxy-L-Lys-(D-Ala)2 [outside]
